5-phospho-alpha-D-ribose 1-diphosphate biosynthesis in Rhodopirellula baltica (strain DSM 10527 / NCIMB 13988 / SH1)

Class: Metabolic intermediate biosynthesis

Sub-pathway: 5-phospho-alpha-D-ribose 1-diphosphate from D-ribose 5-phosphate (route I)
Step 1 of 1: Ribose-phosphate pyrophosphokinase, gene prs (RB6844), UniProt Q7UPM4, EC 2.7.6.1
  D-ribose 5-phosphate + ATP = 5-phospho-alpha-D-ribose 1-diphosphate + AMP + H(+) [RHEA:15609]
  Cofactors: Mg(2+)
  Location: Cytoplasm
  Evidence for the pathway: by sequence model
